Receptor: NLRC5
Organism: Homo sapiens
Protein name: Protein NLRC5

Ligands in cell-cell communication lists:
- Polyethylene glycol: listed by MetaLinksDB; metabolite binding; score 563